EC 2.4.1.7: sucrose phosphorylase (BRENDA) (part 4 of 4)
Reaction: Sucrose + phosphate = D-fructose + alpha-D-glucose 1-phosphate

Protein in Thermoanaerobacterium thermosaccharolyticum: studied in [Yao 2020]
Substrates and products in Thermoanaerobacterium thermosaccharolyticum: sucrose + hydroquinone -> D-fructose + alpha-arbutin [Yao 2020]; sucrose + phosphate -> D-fructose + alpha-D-glucose 1-phosphate [Yao 2020]
KM in Thermoanaerobacterium thermosaccharolyticum: 55.6 mM for sucrose (pH 6.5, 55°C) [Yao 2020]
kcat in Thermoanaerobacterium thermosaccharolyticum: 100 s-1 for sucrose (pH 6.5, 55°C) [Yao 2020]
kcat/KM in Thermoanaerobacterium thermosaccharolyticum: 1.8 mM-1 s-1 for sucrose (pH 6.5, 55°C) [Yao 2020]
Subunits in Thermoanaerobacterium thermosaccharolyticum: x * 56000, SDS-PAGE [Yao 2020]
Molecular weight in Thermoanaerobacterium thermosaccharolyticum: 56000 Da (SDS-PAGE) [Yao 2020]
pH optimum in Thermoanaerobacterium thermosaccharolyticum: 6.5 [Yao 2020]
pH range in Thermoanaerobacterium thermosaccharolyticum: 5.5-8 (pH 5.5: about 50% of maximal activity, pH 8.0: about 60% of maximal activity) [Yao 2020]
Temperature optimum in Thermoanaerobacterium thermosaccharolyticum: 60 °C [Yao 2020]
Temperature range in Thermoanaerobacterium thermosaccharolyticum: 40-70 °C (40°C: about 45% of maximal activity, 70°C: about 85% of maximal activity) [Yao 2020]
pH stability in Thermoanaerobacterium thermosaccharolyticum: 6-7.5 (1 h, the enzyme retains more than 50% of its activity) [Yao 2020]
Thermal stability in Thermoanaerobacterium thermosaccharolyticum: 70 °C (half-life: 19 min) [Yao 2020]; 73 °C (melting temperature) [Yao 2020]; 80 °C (half-life: 2.3 min) [Yao 2020]
Cloning in Thermoanaerobacterium thermosaccharolyticum: expressed in Escherichia coli BL21 (DE3). To enhance the soluble expression of the enzyme, several chaperones plasmids such as pG-KJE8 (DnaK-DnaJ-GrpE-GroES-GroEL), pGro7 (GroES-GroEL), pKJE7 (DnaK-DnaJ-GrpE), and pG-TF2 (GroES-GroELTig) are coexpressed and their coexpression conditions are optimized [Yao 2020]
Application in Thermoanaerobacterium thermosaccharolyticum: industry (the enzyme has a wide range of application in food, cosmetics, and pharmaceutical industries because of its broad substrate specificity) [Yao 2020]
Names used in Thermoanaerobacterium thermosaccharolyticum: SPase [Yao 2020]

Protein in Pseudobutyrivibrio ruminis: isolated from the rumen of sheep in Poland [Kasperowicz 2009]; studied in [Kasperowicz 2012]
Natural substrates and products in Pseudobutyrivibrio ruminis: sucrose + phosphate -> D-fructose + D-glucose 1-phosphate [Kasperowicz 2009]; sucrose + phosphate -> D-fructose + alpha-D-glucose 1-phosphate [Kasperowicz 2012]
Substrates and products in Pseudobutyrivibrio ruminis: no activity with inulooligosaccharides [Kasperowicz 2012]
KM in Pseudobutyrivibrio ruminis: kinetics, calculated Km of D-glucose 1-phosphate formation and release of D-fructose are 3.88 mM and 5.56 mM [Kasperowicz 2009]; the enzyme exhibits Michaelis-Menten kinetics, overview [Kasperowicz 2012]
Function in Pseudobutyrivibrio ruminis: cell extract from bacteria growing on inulin contains beta-fructofuranosidase, EC 3.2.1.80 and/or EC 3.2.1.26, and sucrose phosphorylase, while the bacteria maintained on sucrose show only sucrose phosphorylase [Kasperowicz 2012]
Subunits in Pseudobutyrivibrio ruminis: monomer (1 * 52000, SDS-PAGE) [Kasperowicz 2009]
Molecular weight in Pseudobutyrivibrio ruminis: 52000 Da (gel filtration) [Kasperowicz 2009]
pH optimum in Pseudobutyrivibrio ruminis: 6 [Kasperowicz 2009]; 6 (assay at) [Kasperowicz 2012]
pH range in Pseudobutyrivibrio ruminis: 5-7.5 (activity range, no activity below pH 5.0, profile, overview) [Kasperowicz 2009]
Temperature optimum in Pseudobutyrivibrio ruminis: 45 °C [Kasperowicz 2009]; 40 °C (assay at) [Kasperowicz 2012]
Temperature range in Pseudobutyrivibrio ruminis: 30-55 °C (activity range, inactive above 55°C, profile, overview) [Kasperowicz 2009]
Cloning in Pseudobutyrivibrio ruminis: DNA and amino acid sequence determination and analysis, phylogenetic tree [Kasperowicz 2009]
Purification in Pseudobutyrivibrio ruminis: native enzyme 10fold, partially by gel filtration [Kasperowicz 2009]

Protein in uncultured bacterium: B8Y3Y0 (isolated from soil collected from a sugar refinery in Wuming, Guangxi Province, China) [Du 2012]
Natural substrates and products in uncultured bacterium: sucrose + phosphate -> D-fructose + alpha-D-glucose 1-phosphate [Du 2012]
Substrates and products in uncultured bacterium: the unspase is a sucrose phosphorylase able to catalyze the transglycosylation of different monomeric sugars, L-arabinose, D-fructose and L-sorbose, resulting in a 38% conversion rate [Du 2012]; sucrose + L-arabinose -> D-fructose + ? (product: the enzyme transglucosylated L-arabinose even in phosphate buffer) [Du 2012]; sucrose + L-sorbose -> D-fructose + ? [Du 2012]
KM in uncultured bacterium: 21.12 mM for sucrose (pH 6.5, 37°C, recombinant enzyme) [Du 2012]
kcat in uncultured bacterium: 31.19 s-1 for sucrose (pH 6.5, 37°C, recombinant enzyme) [Du 2012]
Function in uncultured bacterium: compared with Bisp, the sucrose phosphorylase from Bifidobacterium adolescentis, unspase has two deleted regions in its C-terminal. These deleted regions are probably equivalent to the important five-stranded anti-parallel beta-sheet domain in sucrose phosphorylase [Du 2012]; physiological function (sucrose phosphorylase is an important enzyme mainly involved in the generic starch and sucrose pathways) [Du 2012]
pH optimum in uncultured bacterium: 6.5 [Du 2012]
pH range in uncultured bacterium: 5.5-7 (activity drops sharply below pH 5.5) [Du 2012]
Temperature optimum in uncultured bacterium: 45 °C [Du 2012]
Thermal stability in uncultured bacterium: 100 °C (purified enzyme, 10 min, inactivation) [Du 2012]
Cloning in uncultured bacterium: unspase, genetic library construction, DNA and amino acid sequence determination and analysis, sequence comparison, expression of His-tagged unspase in Escherichia coli strain XL-1 Blue [Du 2012]
Purification in uncultured bacterium: recombinant unspase from Escherichia coli strain XL-1 Blue by affinity chromatography [Du 2012]
Names used in uncultured bacterium: unspase [Du 2012]

Protein in Leuconostoc mesenteroides B-1149: Q14EH6 [Lee 2006]; studied in [Goedl 2010]
Natural substrates and products in Leuconostoc mesenteroides B-1149: sucrose + phosphate <=> D-fructose + alpha-D-glucose 1-phosphate [Goedl 2010]
Substrates and products in Leuconostoc mesenteroides B-1149: sucrose + cellobiose -> ? (transglucosylation) [Lee 2006]; sucrose + D-arabinose -> ? (transglucosylation) [Lee 2006]; sucrose + lactose -> ? (transglucosylation) [Lee 2006]; sucrose + maltose -> ? (transglucosylation) [Lee 2006]; sucrose + maltotriose -> ? (transglucosylation) [Lee 2006]; alpha-D-glucose 1-fluoride + phosphate <=> fluoride + alpha-D-glucose 1-phosphate (as efficient as substrate as sucrose) [Goedl 2010]; alpha-D-glucose 1-phosphate + phosphate <=> ? (5.4fold lower activity compared to sucrose) [Goedl 2010]; sucrose phosphorylase catalyzes three types of overall reaction: glucosyl transfer to and from phosphate, hydrolysis, and transglucosylation. Arsenate can replace phosphate as glucosyl acceptor substrate, other glucosyl acceptors are caffeic acid, benzoic acid, acetic acid, and formic acid. Sucrose, glucose 1-phosphate, and alpha-glucopyranosyl fl uoride are highly reactive donor substrates for the enzyme, broad range of acceptor substrates. Nitrophenyl-alpha-D-glucopyranose is a poor substrate [Goedl 2010]; sucrose + arsenate => D-fructose + alpha-D-glucose 1-arsenate (product: because alpha-glucopyranosyl arsenate decomposes hydrolytically in a non-enzymatic reaction, the overall arsenolysis of sucrose is essentially irreversible) [Goedl 2010]

Protein in Shewanella putrefaciens: studied in [Doudoroff 1961]
Natural substrates and products in Shewanella putrefaciens: sucrose + phosphate -> alpha-D-glucose 1-phosphate + D-fructose (highly specific for alpha-D-glycosyl configuration) [Doudoroff 1961]
Substrates and products in Shewanella putrefaciens: alpha-D-glucose 1-phosphate + H2O => alpha-D-glucose + phosphate [Doudoroff 1961]; D-fructose can not be replaced with L-sorbose or D-xylulose in reverse reaction [Doudoroff 1961]; sucrose + phosphate <=> alpha-D-glucose 1-phosphate + D-fructose (highly specific for alpha-D-glycosyl configuration) [Doudoroff 1961]
Inhibitors (-) in Shewanella putrefaciens: D-glucose (strong inhibition) [Doudoroff 1961]
pH optimum in Shewanella putrefaciens: 6.8 [Doudoroff 1961]
Stability in Shewanella putrefaciens: unstable in cell extract [Doudoroff 1961]
Purification in Shewanella putrefaciens: partial [Doudoroff 1961]

Protein in Limosilactobacillus reuteri: scrP (M9ZS93) (gene scrP) [Teixeira 2013]
Natural substrates and products in Limosilactobacillus reuteri: sucrose + phosphate <=> D-fructose + alpha-D-glucose 1-phosphate [Teixeira 2013]
Function in Limosilactobacillus reuteri: malfunction (the lack of sucrose phosphorylase in the disruption mutant is compensated by an increased metabolic flux through levansucrase) [Teixeira 2013]; metabolism (contribution of sucrose phosphorylase scrP to sucrose and raffinose metabolism, and role of sucrose regulator scrR in regulation sucrose metabolism, expression analysis, overview) [Teixeira 2013]
Expression in Limosilactobacillus reuteri: up-regulated (the enzyme is inducible by sucrose and raffinose, induction by raffinose is likely mediated by the intracellular release of sucrose from raffinose by intracellular alpha-galactosidase activity) [Teixeira 2013]
Localisation in Limosilactobacillus reuteri: intracellular [Teixeira 2013]
Variants in Limosilactobacillus reuteri: generation of disrution mutants of sucrose phosphorylase ScrP and sucrose regulator ScrR by double crossover mutagenesis [Teixeira 2013]
Cloning in Limosilactobacillus reuteri: gene scrP, phylogenetic analysis, enzyme expression analysis in strain LTH5448 [Teixeira 2013]

Protein in Leuconostoc mesenteroides AKU 1102: AKU 1102 [Kawasaki 1996]
Natural substrates and products in Leuconostoc mesenteroides AKU 1102: sucrose + phosphate -> alpha-D-glucose 1-phosphate + D-fructose (ping-pong mechanism) [Kawasaki 1996]
Substrates and products in Leuconostoc mesenteroides AKU 1102: alpha-D-glucose 1-phosphate + D-xylulose <=> alpha-D-glucopyranosyl-D-xylulofuranoside + phosphate [Kawasaki 1996]; alpha-D-glucose 1-phosphate + L-arabinose <=> ? [Kawasaki 1996]; alpha-D-glucose-1-phosphate + L-sorbose <=> alpha-D-glucosyl-alpha-L-sorbose + phosphate [Kawasaki 1996]; sucrose + phosphate <=> alpha-D-glucose 1-phosphate + D-fructose (ping-pong mechanism) [Kawasaki 1996]

Protein in Leuconostoc mesenteroides MBFWRS-3(1): E2IHA5 [Renesteen 2020]
Substrates and products in Leuconostoc mesenteroides MBFWRS-3(1): no transglycosylation activity with sucrose and ascorbic acid [Renesteen 2020]; sucrose + benzoic acid -> D-fructose + ? [Renesteen 2020]; sucrose + kojic acid -> D-fructose + ? (low transglycosylation activity) [Renesteen 2020]

Protein in Leuconostoc mesenteroides NRRL B-742: studied in [Lee 2008]
Natural substrates and products in Leuconostoc mesenteroides NRRL B-742: sucrose + phosphate -> D-fructose + alpha-D-glucose 1-phosphate [Lee 2008]
Substrates and products in Leuconostoc mesenteroides NRRL B-742: sucrose + CMP -> D-fructose + CMP 1-glucoside [Lee 2008]

Protein in Leuconostoc mesenteroides NRRL B-1355: B0F411 (gene 1355SPase) [Abada 2008]
Natural substrates and products in Leuconostoc mesenteroides NRRL B-1355: sucrose + phosphate -> D-fructose + D-glucose 1-phosphate [Abada 2008]
Substrates and products in Leuconostoc mesenteroides NRRL B-1355: the enzyme shows high substrate specificity towards glucosyl donors accepting only sucrose, glucose 1-phosphate, and glucose 1-fluoride, but a broad substrate specificity towards glycosyl acceptors, overview. No activity with melibiose, melezitose, and raffinose [Abada 2008]

Protein in Pseudobutyrivibrio ruminis 3: studied in [Kasperowicz 2012]
Natural substrates and products in Pseudobutyrivibrio ruminis 3: sucrose + phosphate -> D-fructose + alpha-D-glucose 1-phosphate [Kasperowicz 2012]
Substrates and products in Pseudobutyrivibrio ruminis 3: no activity with inulooligosaccharides [Kasperowicz 2012]

Protein in Pseudobutyrivibrio ruminis A: isolated from the rumen of sheep in Poland [Kasperowicz 2009]
Natural substrates and products in Pseudobutyrivibrio ruminis A: sucrose + phosphate -> D-fructose + D-glucose 1-phosphate [Kasperowicz 2009]

Protein in Limosilactobacillus reuteri LTH5448: scrP (M9ZS93) (gene scrP) [Teixeira 2013]
Natural substrates and products in Limosilactobacillus reuteri LTH5448: sucrose + phosphate <=> D-fructose + alpha-D-glucose 1-phosphate [Teixeira 2013]

Protein in Bifidobacterium longum JCM1217: spl (A5A8M5) [Zhang 2018]

References:
[Doudoroff 1961] Doudoroff, M. Disaccharide phosphorylases (1961), The Enzymes, 2nd. Ed. (Boyer, P. D. , Lardy, H. , Myrbaeck, K. , eds. ), 5, 229-236.
[Kawasaki 1996] Kawasaki, H.; Nakamura, N.; Ohmori, M.; Amari, K.; Sakai, T. Screening for bacteria producing sucrose phosphorylase and characterization of the enzymes (1996), Biosci. Biotechnol. Biochem., 60, 319-321.
[Lee 2006] Lee, J.; Yoon, S.; Nam, S.; Moon, Y.; Moon, Y.; Kim, D. Molecular cloning of a gene encoding the sucrose phosphorylase from Leuconostoc mesenteroides B-1149 and the expression in Escherichia coli (2006), Enzyme Microb. Technol., 39, 612-620.
[Lee 2008] Lee, J.H.; Moon, Y.H.; Kim, N.; Kim, Y.M.; Kang, H.K.; Jung, J.Y.; Abada, E.; Kang, S.S.; Kim, D. Cloning and expression of the sucrose phosphorylase gene from Leuconostoc mesenteroides in Escherichia coli (2008), Biotechnol. Lett., 30, 749-754.
[Goedl 2010] Goedl, C.; Sawangwan, T.; Wildberger, P.; Nidetzky, B. Sucrose phosphorylase: A powerful transglucosylation catalyst for synthesis of alpha-D-glucosides as industrial fine chemicals (2010), Biocatal. Biotransform., 28, 10-21.
[Abada 2008] Abada, E.; Osman, M.; Lee, J.; Kim, D. Molecular cloning of the gene 1355SPase encoding a sucrose phosphorylase from the bacterium Leuconostoc mesenteroides B-1355 (2008), Biotechnology, 7, 463-468.
[Kasperowicz 2009] Kasperowicz, A.; Stan-Glasek, K.; Guczynska, W.; Piknova, M.; Pristas, P.; Nigutova, K.; Javorsky, P.; Michalowski, T. Sucrose phosphorylase of the rumen bacterium Pseudobutyrivibrio ruminis strain A (2009), J. Appl. Microbiol., 107, 812-820.
[Kasperowicz 2012] Kasperowicz, A.; Stan-Glasek, K.; Guczynska, W.; Pristas, P.; Javorsky, P.; Vandzurova, A.; Michalowski, T. ?-Fructofuranosidase and sucrose phosphorylase of rumen bacterium Pseudobutyrivibrio ruminis strain 3 (2012), World J. Microbiol. Biotechnol., 28, 1271-1279.
[Du 2012] Du, L.; Yang, H.; Huo, Y.; Wei, H.; Xu, Y.; Wei, Y.; Huang, R. A novel sucrose phosphorylase from the metagenomes of sucrose-rich environment: isolation and characterization (2012), World J. Microbiol. Biotechnol., 28, 2871-2878.
[Teixeira 2013] Teixeira, J.S.; Abdi, R.; Su, M.S.; Schwab, C.; Gaenzle, M.G. Functional characterization of sucrose phosphorylase and scrR, a regulator of sucrose metabolism in Lactobacillus reuteri (2013), Food Microbiol., 36, 432-439.
[Renesteen 2020] Renesteen, E.; Cahyo, F.; Malik, A. Transglycosylation activity and characterization of recombinant sucrose phosphorylase from Leuconostoc mesenteroides MBFWRS-3(1) expressed in Escherichia coli (2020), Int. J. App. Pharm., 12, 264-267 .
[Yao 2020] Yao, D.; Fan, J.; Han, R.; Xiao, J.; Li, Q.; Xu, G.; Dong, J.; Ni, Y. Enhancing soluble expression of sucrose phosphorylase in Escherichia coli by molecular chaperones (2020), Protein Expr. Purif., 169, 105571 .
[Zhang 2018] Zhang, H.; Sun, X.; Li, W.; Li, T.; Li, S.; Kitaoka, M. Expression and characterization of recombinant sucrose phosphorylase (2018), Protein J., 37, 93-100 .